Pathway: protein ubiquitination
Organism: Rhizopus delemar (strain RA 99-880 / ATCC MYA-4621 / FGSC 9543 / NRRL 43880) (Mucormycosis agent) (Rhizopus arrhizus var. delemar)

Class: Protein modification

Member: Peptidyl-prolyl cis-trans isomerase-like 2, gene cyp14, UniProt P0C1J1, EC 2.3.2.27, 5.2.1.8
  [protein]-peptidylproline (omega=180) = [protein]-peptidylproline (omega=0) [RHEA:16237]
  S-ubiquitinyl-[E2 ubiquitin-conjugating enzyme]-L-cysteine + [acceptor protein]-L-lysine = [E2 ubiquitin-conjugating enzyme]-L-cysteine + N(6)-ubiquitinyl-[acceptor protein]-L-lysine.
  Location: Nucleus
  Evidence for the pathway: by similarity
